Pathway: UDP-N-acetyl-alpha-D-glucosamine biosynthesis
Organism: Clostridioides difficile (strain 630) (Peptoclostridium difficile)

Class: Nucleotide-sugar biosynthesis

Sub-pathway: N-acetyl-alpha-D-glucosamine 1-phosphate from alpha-D-glucosamine 6-phosphate (route II)
Step 2 of 2: Bifunctional protein GlmU, gene glmU (CD630_35150), UniProt Q181B4, EC 2.7.7.23, 2.3.1.157
  alpha-D-glucosamine 1-phosphate + acetyl-CoA = N-acetyl-alpha-D-glucosamine 1-phosphate + CoA + H(+) [RHEA:13725]
  N-acetyl-alpha-D-glucosamine 1-phosphate + UTP + H(+) = UDP-N-acetyl-alpha-D-glucosamine + diphosphate [RHEA:13509]
  Cofactors: Mg(2+)
  Location: Cytoplasm
  Evidence for the pathway: by sequence model

Sub-pathway: UDP-N-acetyl-alpha-D-glucosamine from N-acetyl-alpha-D-glucosamine 1-phosphate
Step 1 of 1: Bifunctional protein GlmU, gene glmU (CD630_35150), UniProt Q181B4, EC 2.7.7.23, 2.3.1.157
  alpha-D-glucosamine 1-phosphate + acetyl-CoA = N-acetyl-alpha-D-glucosamine 1-phosphate + CoA + H(+) [RHEA:13725]
  N-acetyl-alpha-D-glucosamine 1-phosphate + UTP + H(+) = UDP-N-acetyl-alpha-D-glucosamine + diphosphate [RHEA:13509]
  Cofactors: Mg(2+)
  Location: Cytoplasm
  Evidence for the pathway: by sequence model
